Pathway figure: TROP2 structure and its major downstream signaling pathways: TROP2, encoded by the TACSTD2 gene, is a type I transmembrane glycoprotein composed of a hydrophobic signal peptide, an ECD, a TM, and an ICD
Paper: From biology to the clinic: research evidence and therapeutic advances of TROP2-targeted antibody-drug conjugates in small cell lung cancer. Haoyu Lu, et al. Transl Lung Cancer Res. 2026 Mar 23;15(4). PMC13186660, F1
Candidate Homo sapiens genes, from OCR of the figure and alias matching: ECD, RACK1, SRC, RAC1, PAK4, CTNNB1

Caption: Schematic representation of TROP2 structure and its major downstream signaling pathways: TROP2, encoded by the TACSTD2 gene, is a type I transmembrane glycoprotein composed of a hydrophobic signal peptide, an ECD, a TM, and an ICD. TACE-mediated shedding of the ECD promotes β-catenin nuclear translocation, leading to upregulation of cyclin D1 and c-myc and driving cell proliferation. Phosphorylation of Ser303 within the ICD by PKC generates DAG and IP3, which induce Ca2+ signaling and activate the ERK1/2-MAPK pathway to promote cell cycle progression. Additionally, TROP2 activates the RACK1-mediated FAK/Src/PAK4 axis, reducing cell adhesion and enhancing migration, thereby facilitating cancer cell invasion and metastasis. DAG, diacylglycerol; ECD, extracellular domain; ERK1/2, extracellular signal-regulated kinase 1/2; FAK, focal adhesion kinase; ICD, intracellular domain; IP3, 1,4,5-trisphosphate; MAPK, mitogen-activated protein kinase; PAK4, p21 (RAC1) activated kinase 4; PKC, protein kinase C; Rac1-GTP, Ras-related C3 botulinum toxin substrate 1-guanosine triphosphate; RACK1, receptor for activated C kinase 1; Src, steroid receptor coactivator/Src kinase; TACE, tumor necrosis factor-α-converting enzyme; TM, transmembrane domain
